cdh17 (ZFIN:ZDB-GENE-030910-3)
Organism: Danio rerio
Type: Gene Ontology causal activity model

Annotated activities:
- cdh17 acts causally upstream of or within pronephros development [PMID 12049763]